Reaction: cyanate [side 1] = cyanate [side 2]
Mass and charge balanced. Transport between compartments.

The same reaction in each source database:
- BiGG: Cyanate [cytosol] = Cyanate [extracellular]
- BiGG: Cyanate [cytosol] = Cyanate [mitochondrion]
- BiGG: Cyanate [periplasm] = Cyanate [extracellular]
- BiGG: Cyanate [model boundary] = Cyanate [extracellular]
- MetaCyc: cyanate [outside] => cyanate [inside]
- Rhea: cyanate(in) = cyanate(out)
- ModelSEED: Cyanate [inside] = Cyanate [outside]
- ModelSEED: Cyanate [outside] = Cyanate [inside]
- VMH: Cyanate [extracellular] => Cyanate [periplasm]

Names: Cyanate transport; Cyanate transport, mitochondria; Cyanate transport via diffusion (extracellular to periplasm); Cyanate exchange; CYNTtex; Cyanate transport via diffusion; TRANS-RXN-14.cp; TR_met592_c_p

Source identifiers: BiGG CYNTt_c, BiGG CYNTt_m, BiGG CYNTtex, BiGG EX_cynt_e, MetaCyc TRANS-RXN-14, Rhea 29231, ModelSEED rxn08279, ModelSEED rxn29056, ModelSEED rxn32499, VMH CYNTtex
MetaNetX MNXR198913
